Organism: Homo sapiens

Regulation collected from pathway and interaction resources:
PRKAA1 (5'-AMP-activated protein kinase catalytic subunit alpha-1) acts on [this gene product] [PhosphoSite; PMID 30772465]
AR (Androgen receptor) regulates transcription of [this gene product] [HTRIdb; PMID 20610535]
FOXP3 (Forkhead box protein P3) regulates transcription of [this gene product] [HTRIdb; PMID 20554955]
HIF1A (Hypoxia-inducible factor 1-alpha) regulates transcription of [this gene product] [HTRIdb, PAZAR; PMID 19828020]
Phosphorylation at Ser175 by PRKAA1 [PhosphoSite]
Binding partners, no direction known: ATF7IP [HPRD, SPIKE; PMID 15231748]; GABARAP [HINT, IntAct, SPIKE; PMID 20562859, 33961781]; GABARAPL1 [HINT, IntAct, SPIKE; PMID 20562859, 33961781]; GABARAPL2 [IntAct, SPIKE; PMID 20562859]

Intercellular roles and location: cell surface, intracellular, plasma membrane, plasma membrane transmembrane, transmembrane

Target: STBD1
Identifier: O95210
Protein name: Starch-binding domain-containing protein 1